Organism: Homo sapiens
Source: CollecTRI2
Regulator class: DNA-binding transcription factor
Content: signed links from curated resources and from text mining of abstracts (ExTRI2); counts in brackets are statements of an increase or a decrease

Activated targets (6):
- ARHGEF2 (Rho/Rac guanine nucleotide exchange factor 2): ExTRI2; PMID 35896520
- U2AF2 (U2 small nuclear RNA auxiliary factor 2): ExTRI2; PMID 34514002
- PALMD (palmdelphin): ExTRI2; PMID 35494064
- IL33 (interleukin 33): ExTRI2; PMID 37821764
- KL (klotho): ExTRI2; PMID 37065635
- SCD (stearoyl-CoA desaturase): ExTRI2; PMID 36109580

Repressed targets (5):
- SIX3 (SIX homeobox 3): ExTRI2 (0 up, 2 down); PMID 32051553
- HS3ST1 (heparan sulfate-glucosamine 3-sulfotransferase 1): ExTRI2; PMID 32277030
- HS3ST3A1 (heparan sulfate-glucosamine 3-sulfotransferase 3A1): ExTRI2; PMID 32277030
- TGFB1 (transforming growth factor beta 1): ExTRI2; PMID 24819318
- FOXA1 (forkhead box A1): GOA; PMID 19887448

Targets with no sign in the literature, given a positive sign by the database's default rules (8):
- COL4A3 (collagen type IV alpha 3 chain): ExTRI2; PMID 34109240
- IL10 (interleukin 10): ExTRI2; PMID 32602796
- NFIA (nuclear factor I A): ExTRI2; PMID 36035369
- NPPB (natriuretic peptide B): ExTRI2; PMID 37339722
- RP2 (RP2 activator of ARL3 GTPase): ExTRI2; PMID 36035369
- SPRY1 (sprouty RTK signaling antagonist 1): ExTRI2; PMID 36035369
- TGFBI (transforming growth factor beta induced): ExTRI2; PMID 36035369
- TNF (tumor necrosis factor): ExTRI2; PMID 32602796

Regulator: ZNF263 (zinc finger protein 263)
